nonribosomal peptide synthetase protein BlmIX
KEGG ortholog K16109
Symbol: blmIX

Pathways
* Nonribosomal peptide structures (map01054)

Functional classification
* KEGG Orthology (KO) > Brite Hierarchies > Protein families: metabolism > Polyketide biosynthesis proteins
* Polyketide biosynthesis proteins > Polyketide synthase (PKS) > PKS-NRPS hybrid > Bacterial type (modular) > Bleomycin synthetase

References
* Du L et al. The biosynthetic gene cluster for the antitumor drug bleomycin from Streptomyces verticillus ATCC15003 supporting functional interactions between nonribosomal peptide synthetases and a polyketide synthase. Chem Biol 7:623-42 (2000) doi:10.1016/S1074-5521(00)00011-9
